Pathway: tetrahydrofolate interconversion
Organism: Ovis aries (Sheep)

Class: One-carbon metabolism

Member: Serine hydroxymethyltransferase, cytosolic, gene SHMT1, UniProt P35623, EC 2.1.2.1
  (6R)-5,10-methylene-5,6,7,8-tetrahydrofolate + glycine + H2O <=> (6S)-5,6,7,8-tetrahydrofolate + L-serine [RHEA:15481] PMID:7607226
  L-threo-3-phenylserine => benzaldehyde + glycine [RHEA:21712] PMID:921938
  L-allo-threonine => acetaldehyde + glycine [RHEA:26209]
  L-threonine => acetaldehyde + glycine [RHEA:19625]
  (3S)-3-hydroxy-N(6),N(6),N(6)-trimethyl-L-lysine => 4-(trimethylamino)butanal + glycine [RHEA:79695]
  (6R)-5,10-methenyltetrahydrofolate + H2O => (6S)-5-formyl-5,6,7,8-tetrahydrofolate + H(+) [RHEA:34767]
  Cofactors: pyridoxal 5'-phosphate
  Location: Cytoplasm. Nucleus
  Evidence for the pathway: by similarity
